Complement factor h (CFH) – apolipoprotein E (APOE) interaction and isoform-specific effects in retinal immunoregulation
Adaptive immune crosstalk and complement dysregulation in the aging retina. Ting-Yi Lin, et al. Tzu Chi Med J. 2026;38(2). PMC13167081, F1

Complement factor h (CFH) – apolipoprotein E (APOE) interaction and isoform-specific effects in retinal immunoregulation. APOE, secreted primarily by Müller glia, retinal ganglion cells, and the RPE, interacts with CFH to regulate complement activity. Isoform-specific binding determines complement control: APOE ε2 and APOE ε3 bind CFH strongly, providing effective inhibition of complement activation and maintaining immune homeostasis. In contrast, APOE e4 exhibits a weaker affinity, leading to complement activation, increased neuroinflammation, and microglial over-pruning via C1q/C3 tags. This dysregulated pathway contributes to synaptic loss and neurodegeneration in retinal aging and age-related macular degeneration. CFH: Complement factor h, APOE: Apolipoprotein E

Possible Homo sapiens genes, matched automatically to the figure's text: CFH, APOE, C3
